Organism: Homo sapiens
Source: CollecTRI2
Regulator class: transcription cofactor
Content: signed links from curated resources and from text mining of abstracts (ExTRI2); counts in brackets are statements of an increase or a decrease

Activated targets (1):
- PPARG (peroxisome proliferator activated receptor gamma): ExTRI2; PMID 22863804

Regulator: DHRS7B (dehydrogenase/reductase 7B)
